Regulon: Cg0454 regulon
Organism: Corynebacterium glutamicum ATCC 13032
Source: RegPrecise 3
Regulator type: Transcription factor
Regulation mode: repressor
Size: 3 genes in 1 operons
Method: comparative genomics reconstruction; positions are relative to the first gene's start codon
Biological process: Multidrug resistance
Regulator family: TetR
Regulator locus tag: cg0454
Regulog: Cg0454 - Corynebacteriaceae

Regulated operons:
Operon cg0454-cg0455-cg0455
  Sites: GTTCACTCGGTGCAA at -53 (score 5.1); TTGCACTGAGTGCAA at -36 (score 5.7); TTACACTAGGTTTAC at -19 (score 4)
  cg0454: Predicted drug resistance transcriptional regulator, TetR family
  cg0455: Predicted multidrug:H+ antiporter
  cg0455 (cg0456): Predicted multidrug:H+ antiporter
